Zymomonas mobilis ZM4 (BioModels BIOMD0000001088): Arginine and proline metabolism
Organism: Zymomonas mobilis
20 reactions and 16 genes.
The model assigns no subsystems; reactions are grouped by the KEGG pathway of their KEGG reaction, so a group may be only a fragment of its pathway.

1. argininosuccinate synthase, EC 6.3.4.5
   ATP; Adenosine 5'-triphosphate + L-Aspartate; L-Aspartic acid; 2-Aminosuccinic acid; L-Asp + L-Citrulline; 2-Amino-5-ureidovaleric acid; Citrulline → Diphosphate; Diphosphoric acid; Pyrophosphate; Pyrophosphoric acid; PPi + AMP; Adenosine 5'-monophosphate; Adenylic acid; Adenylate; 5'-AMP; 5'-Adenylic acid; 5'-Adenosine monophosphate; Adenosine 5'-phosphate + H+;Hydron + N-(L-Arginino)succinate; 2-(Nomega-L-Arginino)succinate; L-Argininosuccinate; L-Argininosuccinic acid; L-Arginosuccinic acid  (cytoplasm)
   Genes: Q5NNQ0 [ZMO1036]

2. glutamic dehydrogenase, EC 1.4.1.3
   NADPH; TPNH; Reduced nicotinamide adenine dinucleotide phosphate + Ammonia; NH3 + 2-Oxoglutarate; Oxoglutaric acid; 2-Ketoglutaric acid; alpha-Ketoglutaric acid + H+;Hydron ⇌ H2O;Water + NADP+; NADP; Nicotinamide adenine dinucleotide phosphate; beta-Nicotinamide adenine dinucleotide phosphate; TPN; Triphosphopyridine nucleotide; beta-NADP+ + L-Glutamate; L-Glutamic acid; L-Glutaminic acid; Glutamate  (cytoplasm)

3. GMP synthase (glutamine-hydrolysing), EC 6.3.5.2
   H2O;Water + L-Glutamine; L-2-Aminoglutaramic acid ⇌ Ammonia; NH3 + L-Glutamate; L-Glutamic acid; L-Glutaminic acid; Glutamate  (cytoplasm)
   Genes: Q5NN19 [ZMO1267] or H2VFQ2 [ZMO1855]

4. glutamine synthetase, EC 6.3.1.2
   ATP; Adenosine 5'-triphosphate + Ammonia; NH3 + L-Glutamate; L-Glutamic acid; L-Glutaminic acid; Glutamate → ADP; Adenosine 5'-diphosphate + Orthophosphate; Phosphate; Phosphoric acid; Orthophosphoric acid + L-Glutamine; L-2-Aminoglutaramic acid + H+;Hydron  (cytoplasm)
   Genes: Q5NQ88 [ZMO0493]

5. N-acetyl-gamma-glutamyl- phosphate reductase, EC 1.2.1.38
   NADPH; TPNH; Reduced nicotinamide adenine dinucleotide phosphate + H+;Hydron + N-Acetyl-L-glutamate 5-phosphate; N-Acetyl-L-glutamyl 5-phosphate ⇌ NADP+; NADP; Nicotinamide adenine dinucleotide phosphate; beta-Nicotinamide adenine dinucleotide phosphate; TPN; Triphosphopyridine nucleotide; beta-NADP+ + Orthophosphate; Phosphate; Phosphoric acid; Orthophosphoric acid + N-Acetyl-L-glutamate 5-semialdehyde; 2-Acetamido-5-oxopentanoate  (cytoplasm)
   Genes: Q5NPD2 [ZMO0804]

6. pyrroline-5-carboxylate reductase, EC 1.5.1.2
   NADP+; NADP; Nicotinamide adenine dinucleotide phosphate; beta-Nicotinamide adenine dinucleotide phosphate; TPN; Triphosphopyridine nucleotide; beta-NADP+ + L-Proline; 2-Pyrrolidinecarboxylic acid ⇌ NADPH; TPNH; Reduced nicotinamide adenine dinucleotide phosphate + 2 H+;Hydron + (S)-1-Pyrroline-5-carboxylate; L-1-Pyrroline-5-carboxylate; 1-Pyrroline-5-carboxylate  (cytoplasm)
   Genes: Q5NQR9 [ZMO0311] or Q5NMY3 [ZMO1303]

7. glutamate-5-semialdehyde dehydrogenase, EC 1.2.1.41
   NADPH; TPNH; Reduced nicotinamide adenine dinucleotide phosphate + H+;Hydron + L-Glutamyl 5-phosphate; L-Glutamate 5-phosphate → NADP+; NADP; Nicotinamide adenine dinucleotide phosphate; beta-Nicotinamide adenine dinucleotide phosphate; TPN; Triphosphopyridine nucleotide; beta-NADP+ + Orthophosphate; Phosphate; Phosphoric acid; Orthophosphoric acid + L-Glutamate 5-semialdehyde; L-Glutamate gamma-semialdehyde  (cytoplasm)
   Genes: Q5NLX5 [ZMO1661]

8. L-glutamate 5-semialdehyde dehydratase (spontaneous)
   L-Glutamate 5-semialdehyde; L-Glutamate gamma-semialdehyde → H2O;Water + H+;Hydron + (S)-1-Pyrroline-5-carboxylate; L-1-Pyrroline-5-carboxylate; 1-Pyrroline-5-carboxylate  (cytoplasm)

9. glutamic dehydrogenase, EC 1.4.1.3
   H2O;Water + NAD+; NAD; Nicotinamide adenine dinucleotide; DPN; Diphosphopyridine nucleotide; Nadide; beta-NAD+ + L-Glutamate; L-Glutamic acid; L-Glutaminic acid; Glutamate ⇌ NADH; DPNH; Reduced nicotinamide adenine dinucleotide + Ammonia; NH3 + 2-Oxoglutarate; Oxoglutaric acid; 2-Ketoglutaric acid; alpha-Ketoglutaric acid + H+;Hydron  (cytoplasm)

10. pyrroline-5-carboxylate reductase, EC 1.5.1.2
   NAD+; NAD; Nicotinamide adenine dinucleotide; DPN; Diphosphopyridine nucleotide; Nadide; beta-NAD+ + L-Proline; 2-Pyrrolidinecarboxylic acid ⇌ NADH; DPNH; Reduced nicotinamide adenine dinucleotide + 2 H+;Hydron + (S)-1-Pyrroline-5-carboxylate; L-1-Pyrroline-5-carboxylate; 1-Pyrroline-5-carboxylate  (cytoplasm)
   Genes: Q5NQR9 [ZMO0311] or Q5NMY3 [ZMO1303]

11. pyrroline-5-carboxylate reductase, EC 1.5.1.2
   NADH; DPNH; Reduced nicotinamide adenine dinucleotide + 2 H+;Hydron + L-1-Pyrroline-3-hydroxy-5-carboxylate; 3-Hydroxy-L-1-pyrroline-5-carboxylate; (3R,5S)-1-Pyrroline-3-hydroxy-5-carboxylate → NAD+; NAD; Nicotinamide adenine dinucleotide; DPN; Diphosphopyridine nucleotide; Nadide; beta-NAD+ + Hydroxyproline; L-Hydroxyproline; trans-4-Hydroxy-L-proline  (cytoplasm)
   Genes: Q5NQR9 [ZMO0311] or Q5NMY3 [ZMO1303]

12. ornithine decarboxylase, EC 4.1.1.17
   L-Ornithine; (S)-2,5-Diaminovaleric acid; (S)-2,5-Diaminopentanoic acid; (S)-2,5-Diaminopentanoate + H+;Hydron → CO2; Carbon dioxide + Putrescine; 1,4-Butanediamine; 1,4-Diaminobutane; Tetramethylenediamine; Butane-1,4-diamine  (cytoplasm)
   Genes: Q5NNR6 [ZMO1020]

13. pyrroline-5-carboxylate reductase, EC 1.5.1.2
   NADPH; TPNH; Reduced nicotinamide adenine dinucleotide phosphate + 2 H+;Hydron + L-1-Pyrroline-3-hydroxy-5-carboxylate; 3-Hydroxy-L-1-pyrroline-5-carboxylate; (3R,5S)-1-Pyrroline-3-hydroxy-5-carboxylate → NADP+; NADP; Nicotinamide adenine dinucleotide phosphate; beta-Nicotinamide adenine dinucleotide phosphate; TPN; Triphosphopyridine nucleotide; beta-NADP+ + Hydroxyproline; L-Hydroxyproline; trans-4-Hydroxy-L-proline  (cytoplasm)
   Genes: Q5NQR9 [ZMO0311] or Q5NMY3 [ZMO1303]

14. succinylarginine dihydrolase, EC 3.5.3.23
   2 H2O;Water + 2 H+;Hydron + N2-Succinyl-L-arginine; (2S)-2-(3-Carboxypropanoylamino)-5-(diaminomethylideneamino)pentanoic acid → CO2; Carbon dioxide + 2 Ammonia; NH3 + N2-Succinyl-L-ornithine; (2S)-5-Amino-2-(3-carboxypropanoylamino)pentanoic acid  (cytoplasm)
   Genes: Q5NNB4 [ZMO1172]

15. acetylornithine AND N-succinyldiaminopimelate aminotransferase, EC 2.6.1.11
   L-Glutamate; L-Glutamic acid; L-Glutaminic acid; Glutamate + N-Acetyl-L-glutamate 5-semialdehyde; 2-Acetamido-5-oxopentanoate ⇌ 2-Oxoglutarate; Oxoglutaric acid; 2-Ketoglutaric acid; alpha-Ketoglutaric acid + N-Acetylornithine; N2-Acetyl-L-ornithine  (cytoplasm)
   Genes: Q5NQH2 [ZMO0408]

16. aspartate aminotransferase, EC 2.6.1.1
   2-Oxoglutarate; Oxoglutaric acid; 2-Ketoglutaric acid; alpha-Ketoglutaric acid + L-erythro-4-Hydroxyglutamate → L-Glutamate; L-Glutamic acid; L-Glutaminic acid; Glutamate + H+;Hydron + 4-Hydroxy-2-oxoglutarate; 4-Hydroxy-2-oxoglutaric acid  (cytoplasm)
   Genes: Q5NQN8 [ZMO0342]

17. amino-acid N-acetyltransferase, EC 2.3.1.1
   Acetyl-CoA; Acetyl coenzyme A + L-Glutamate; L-Glutamic acid; L-Glutaminic acid; Glutamate → CoA; Coenzyme A; CoA-SH + H+;Hydron + N-Acetyl-L-glutamate; N-Acetyl-L-glutamic acid  (cytoplasm)
   Genes: Q5NP13 [ZMO0923]

18. acetylglutamate kinase, EC 2.7.2.8
   ATP; Adenosine 5'-triphosphate + N-Acetyl-L-glutamate; N-Acetyl-L-glutamic acid → ADP; Adenosine 5'-diphosphate + N-Acetyl-L-glutamate 5-phosphate; N-Acetyl-L-glutamyl 5-phosphate  (cytoplasm)
   Genes: Q5NME2 [ZMO1494]

19. glutamate 5-kinase, EC 2.7.2.11
   ATP; Adenosine 5'-triphosphate + L-Glutamate; L-Glutamic acid; L-Glutaminic acid; Glutamate → ADP; Adenosine 5'-diphosphate + L-Glutamyl 5-phosphate; L-Glutamate 5-phosphate  (cytoplasm)
   Genes: Q5NR24 [ZMO0206]

20. argininosuccinate lyase, EC 4.3.2.1
   N-(L-Arginino)succinate; 2-(Nomega-L-Arginino)succinate; L-Argininosuccinate; L-Argininosuccinic acid; L-Arginosuccinic acid → L-Arginine; (S)-2-Amino-5-guanidinovaleric acid; L-Arg + Fumarate; Fumaric acid; trans-Butenedioic acid  (cytoplasm)
   Genes: Q9Z660 [ZMO1770]

Genes: Q5NQ88, Q5NN19, H2VFQ2, Q5NNQ0, Q9Z660, Q5NQH2, Q5NPD2, Q5NME2, Q5NP13, Q5NR24, Q5NLX5, Q5NNR6, Q5NQR9, Q5NMY3, Q5NQN8, Q5NNB4